Pathway figure: d-Arap and l-fucose pathways in Leishmania and trypanosomes
Paper: Genetic metabolic complementation establishes a requirement for GDP-fucose in Leishmania. Hongjie Guo, et al. J Biol Chem. 2017 Jun 23;292(25):10696-10708. PMC5481574, F1

Caption: d-Arap and l-fucose pathways in Leishmania and trypanosomes. A, L. major. Known metabolic steps (referenced in this paper or established by this work) are depicted with solid arrows. d-Arap is known to be synthesized de novo, but the steps have not been determined as yet; both d-Arap and l-fucose can be taken up, but the specific carrier(s) has not been established. The presence of fucosyltransferase acting in various cellular compartments is shown in this work, but the specific enzymes and product conjugates remain to be determined. The salvage pathway to GDP-fucose is absent in T. brucei but present in T. cruzi and humans. B, the two enzymes comprising the de novo pathway for synthesis of GDP-fucose from GDP-mannose. This pathway is absent in Leishmania but present in T. brucei as well as T. cruzi and humans. C, the structures of d-arapyranose and l-fucose. The difference between them is circled.
